# Serine incorporator 1 (gene SERINC1, UniProt Q9NRX5, HMDBP10743, locus 6q22.31); also called Tumor differentially expressed protein 1-like, Tumor differentially expressed protein 2

Organism: Homo sapiens
Location: Endoplasmic reticulum membrane; Multi-pass membrane protein
General function: Involved in L-serine transmembrane transporter activity
Specific function: Enhances the incorporation of serine into phosphatidylserine and sphingolipids
Domains: Serinc (PF03348)

## Associated metabolites
L-Serine; PS(16:0/16:0); PS(18:0/18:1(9Z)); PS(18:0/20:0); PS(18:0/20:4(8Z,11Z,14Z,17Z)); PS(18:0/22:5(7Z,10Z,13Z,16Z,19Z)); PS(18:0/22:6(4Z,7Z,10Z,13Z,16Z,19Z)); PS(14:0/14:0); PS(14:0/14:1(9Z)); PS(14:0/16:0); PS(14:0/16:1(9Z)); PS(14:0/18:0); PS(14:0/18:1(9Z)); PS(14:0/18:2(9Z,12Z)); PS(14:0/18:3(9Z,12Z,15Z)); PS(14:0/20:3(8Z,11Z,14Z)); PS(14:0/20:4(5Z,8Z,11Z,14Z)); PS(14:0/22:6(4Z,7Z,10Z,13Z,16Z,19Z)); PS(14:1(9Z)/14:0); PS(14:1(9Z)/14:1(9Z)); PS(14:1(9Z)/16:0); PS(14:1(9Z)/16:1(9Z)); PS(14:1(9Z)/18:0); PS(14:1(9Z)/18:1(9Z)); PS(14:1(9Z)/18:2(9Z,12Z)); PS(14:1(9Z)/18:3(9Z,12Z,15Z)); PS(14:1(9Z)/20:3(8Z,11Z,14Z)); PS(14:1(9Z)/20:4(5Z,8Z,11Z,14Z)); PS(14:1(9Z)/22:6(4Z,7Z,10Z,13Z,16Z,19Z)); PS(16:0/14:0); PS(16:0/14:1(9Z)); PS(16:0/16:1(9Z)); PS(16:0/18:0); PS(16:0/18:1(9Z)); PS(16:0/18:2(9Z,12Z)); PS(16:0/18:3(9Z,12Z,15Z)); PS(16:0/20:3(8Z,11Z,14Z)); PS(16:0/20:4(5Z,8Z,11Z,14Z)); PS(16:0/22:6(4Z,7Z,10Z,13Z,16Z,19Z)); PS(16:1(9Z)/14:0); PS(16:1(9Z)/14:1(9Z)); PS(16:1(9Z)/16:0); PS(16:1(9Z)/16:1(9Z)); PS(16:1(9Z)/18:0); PS(16:1(9Z)/18:1(9Z)); PS(16:1(9Z)/18:2(9Z,12Z)); PS(16:1(9Z)/18:3(9Z,12Z,15Z)); PS(16:1(9Z)/20:3(8Z,11Z,14Z)); PS(16:1(9Z)/20:4(5Z,8Z,11Z,14Z)); PS(16:1(9Z)/22:6(4Z,7Z,10Z,13Z,16Z,19Z)); PS(18:0/14:0); PS(18:0/14:1(9Z)); PS(18:0/16:0); PS(18:0/16:1(9Z)); PS(18:0/18:0); PS(18:0/18:2(9Z,12Z)); PS(18:0/18:3(9Z,12Z,15Z)); PS(18:0/20:3(8Z,11Z,14Z)); PS(18:0/20:4(5Z,8Z,11Z,14Z)); PS(18:1(9Z)/14:0); PS(18:1(9Z)/14:1(9Z)); PS(18:1(9Z)/16:0); PS(18:1(9Z)/16:1(9Z)); PS(18:1(9Z)/18:0); PS(18:1(9Z)/18:1(9Z)); PS(18:1(9Z)/18:2(9Z,12Z)); PS(18:1(9Z)/18:3(9Z,12Z,15Z)); PS(18:1(9Z)/20:3(8Z,11Z,14Z)); PS(18:1(9Z)/20:4(5Z,8Z,11Z,14Z)); PS(18:1(9Z)/22:6(4Z,7Z,10Z,13Z,16Z,19Z)); PS(18:2(9Z,12Z)/14:0); PS(18:2(9Z,12Z)/14:1(9Z)); PS(18:2(9Z,12Z)/16:0); PS(18:2(9Z,12Z)/16:1(9Z)); PS(18:2(9Z,12Z)/18:0); PS(18:2(9Z,12Z)/18:1(9Z)); PS(18:2(9Z,12Z)/18:2(9Z,12Z)); PS(18:2(9Z,12Z)/18:3(9Z,12Z,15Z)); PS(18:2(9Z,12Z)/20:3(8Z,11Z,14Z)); PS(18:2(9Z,12Z)/20:4(5Z,8Z,11Z,14Z)); PS(18:2(9Z,12Z)/22:6(4Z,7Z,10Z,13Z,16Z,19Z)); PS(18:3(9Z,12Z,15Z)/14:0); PS(18:3(9Z,12Z,15Z)/14:1(9Z)); PS(18:3(9Z,12Z,15Z)/16:0); PS(18:3(9Z,12Z,15Z)/16:1(9Z)); PS(18:3(9Z,12Z,15Z)/18:0); PS(18:3(9Z,12Z,15Z)/18:1(9Z)); PS(18:3(9Z,12Z,15Z)/18:2(9Z,12Z)); PS(18:3(9Z,12Z,15Z)/18:3(9Z,12Z,15Z)); PS(18:3(9Z,12Z,15Z)/20:3(8Z,11Z,14Z)); PS(18:3(9Z,12Z,15Z)/20:4(5Z,8Z,11Z,14Z)); PS(18:3(9Z,12Z,15Z)/22:6(4Z,7Z,10Z,13Z,16Z,19Z)); PS(20:3(8Z,11Z,14Z)/14:0); PS(20:3(8Z,11Z,14Z)/14:1(9Z)); PS(20:3(8Z,11Z,14Z)/16:0); PS(20:3(8Z,11Z,14Z)/16:1(9Z)); PS(20:3(8Z,11Z,14Z)/18:0); PS(20:3(8Z,11Z,14Z)/18:1(9Z)); PS(20:3(8Z,11Z,14Z)/18:2(9Z,12Z)); PS(20:3(8Z,11Z,14Z)/18:3(9Z,12Z,15Z)); PS(20:3(8Z,11Z,14Z)/20:3(8Z,11Z,14Z)); PS(20:3(8Z,11Z,14Z)/20:4(5Z,8Z,11Z,14Z)); PS(20:3(8Z,11Z,14Z)/22:6(4Z,7Z,10Z,13Z,16Z,19Z)); PS(20:4(5Z,8Z,11Z,14Z)/14:0); PS(20:4(5Z,8Z,11Z,14Z)/14:1(9Z)); PS(20:4(5Z,8Z,11Z,14Z)/16:0); PS(20:4(5Z,8Z,11Z,14Z)/16:1(9Z)); PS(20:4(5Z,8Z,11Z,14Z)/18:0); PS(20:4(5Z,8Z,11Z,14Z)/18:1(9Z)); PS(20:4(5Z,8Z,11Z,14Z)/18:2(9Z,12Z)); PS(20:4(5Z,8Z,11Z,14Z)/18:3(9Z,12Z,15Z)); PS(20:4(5Z,8Z,11Z,14Z)/20:3(8Z,11Z,14Z)); PS(20:4(5Z,8Z,11Z,14Z)/20:4(5Z,8Z,11Z,14Z)); PS(20:4(5Z,8Z,11Z,14Z)/22:6(4Z,7Z,10Z,13Z,16Z,19Z)); PS(22:6(4Z,7Z,10Z,13Z,16Z,19Z)/14:0); PS(22:6(4Z,7Z,10Z,13Z,16Z,19Z)/14:1(9Z)); PS(22:6(4Z,7Z,10Z,13Z,16Z,19Z)/16:0); PS(22:6(4Z,7Z,10Z,13Z,16Z,19Z)/16:1(9Z)); PS(22:6(4Z,7Z,10Z,13Z,16Z,19Z)/18:0); PS(22:6(4Z,7Z,10Z,13Z,16Z,19Z)/18:1(9Z)); PS(22:6(4Z,7Z,10Z,13Z,16Z,19Z)/18:2(9Z,12Z)); PS(22:6(4Z,7Z,10Z,13Z,16Z,19Z)/18:3(9Z,12Z,15Z)); PS(22:6(4Z,7Z,10Z,13Z,16Z,19Z)/20:3(8Z,11Z,14Z)); PS(22:6(4Z,7Z,10Z,13Z,16Z,19Z)/20:4(5Z,8Z,11Z,14Z)); PS(22:6(4Z,7Z,10Z,13Z,16Z,19Z)/22:6(4Z,7Z,10Z,13Z,16Z,19Z))

## Gene Ontology
Component: cell part; membrane

## References
PMID 14574404, PMID 19159218, PMID 14702039, PMID 15489334, PMID 10931946, PMID 18669648, PMID 17081983, PMID 17974005, PMID 12975309, PMID 10574462